Organism: Staphylococcus haemolyticus JCSC1435
EC: 6.2.1.54
Specific function: Catalyzes the first step in the D-alanylation of lipoteichoic acid (LTA), the activation of D-alanine and its transfer onto the D-alanyl carrier protein (Dcp) DltC. In an ATP-dependent two-step reaction, forms a high energy D-alanyl-AMP intermediate, followed by transfer of the D-alanyl residue as a thiol ester to the phosphopantheinyl prosthetic group of the Dcp. D-alanylation of LTA plays an important role in modulating the properties of the cell wall in Gram-positive bacteria, influencing the net charge of the cell wall.
Domains: AMP-binding (PF00501), DUF4009 (PF13193)

Pathways
Cationic antimicrobial peptide (CAMP) resistance (map01503); D-Amino acid metabolism (map00470); lipoteichoic acid biosynthesis; Two-component system (map02020)

Associated metabolites
Lipoteichoic acid

Gene Ontology
Biological process: lipoteichoic acid biosynthetic process
Cellular component: cytoplasm
Molecular function: ATP binding; D-alanine [D-alanyl carrier protein] ligase activity

References
PMID 16237012

Protein: D-alanine--D-alanyl carrier protein ligase (gene DLTA, UniProt Q4L4U5, HMDBP13868); also called DCL, D-alanine--poly(phosphoribitol) ligase subunit 1, D-alanine-activating enzyme, DAE